Dysregulations in the PI3K pathway and targeted therapies for head and neck squamous cell carcinoma
Dysregulations in the PI3K pathway and targeted therapies for head and neck squamous cell carcinoma. Yi Cai, et al. Oncotarget. 2017 Mar 28;8(13):22203-22217. PMC5400658, Figure 2

. The PI3K signaling pathway's key players and inhibitors under investigation in HNSCC trials.
